Regulator: MMP7
Type: protein
Organism: Homo sapiens
Identifier: P09237
Protein name: Matrilysin

Targets:
- MMP7 up-regulates ECM_disassembly (phenotype) (indirect). PMID 17318226
- MMP7 down-regulates ECM (stimulus) (indirect). PMID 17318226
- MMP7 up-regulates the activity of SPP1 by cleavage. PMID 25545242
- MMP7 destabilizes DCN by cleavage at Glu30, Glu273. PMID 9148753
- MMP7 destabilizes HAPLN1 by cleavage at Leu40. PMID 7694569